Organism: Nitrosomonas europaea (strain ATCC 19718 / CIP 103999 / KCTC 2705 / NBRC 14298)

Sub-pathway: acetyl-CoA from acetate
Step 2 of 2: Phosphate acetyltransferase, gene pta (NE0298), UniProt Q820S1, EC 2.3.1.8
  acetyl-CoA + phosphate = acetyl phosphate + CoA [RHEA:19521]
  Location: Cytoplasm

Pathway: acetyl-CoA biosynthesis (metabolic intermediate biosynthesis) in Nitrosomonas europaea (strain ATCC 19718 / CIP 103999 / KCTC 2705 / NBRC 14298).
